Pentose phosphate cycle ( Pentose phosphate cycle )

Organism: Homo sapiens
Source: INOH (Pathway Commons 12) IEV_0001414; GO: pentose-phosphate shunt (GO:0006098)

Contains the pathways:
- D-Fructose 6-phosphate + D-Glyceraldehyde 3-phosphate = D-Erythrose 4-phosphate + D-Xylulose 5-phosphate ( Pentose phosphate cycle ) (followed by: )
- D-Fructose 1,6-bisphosphate = Dihydroxy-acetone phosphate + D-Glyceraldehyde 3-phosphate ( Pentose phosphate cycle ) (followed by: )
- NADP+ + D-Glucose = NADPH + D-Glucono-1,5-lactone ( Pentose phosphate cycle )
- D-Ribose 1-phosphate = D-Ribose 5-phosphate ( Pentose phosphate cycle )
- D-Ribose 5-phosphate = D-Ribulose 5-phosphate ( Pentose phosphate cycle )
- ATP + D-Ribose 5-phosphate = AMP + D-5-Phospho-ribosyl 1-diphosphate ( Pentose phosphate cycle )
- D-Sedoheptulose 7-phosphate + D-Glyceraldehyde 3-phosphate = D-Erythrose 4-phosphate + D-Fructose 6-phosphate ( Pentose phosphate cycle )
- D-Sedoheptulose 7-phosphate + D-Glyceraldehyde 3-phosphate = D-Ribose 5-phosphate + D-Xylulose 5-phosphate ( Pentose phosphate cycle )

Steps, following the curated links (steps without a link are placed after those that make their inputs):

Step 1. Oxidation/reduction
Inputs: D-Glucose 6-phosphate + NADP+
Outputs: D-6-Phospho-glucono 1,5-lactone + NADPH
Location: cell
Catalysed by: G6PD
Where:
  D-Glucose 6-phosphate = D-glucopyranose 6-phosphate
  D-6-Phospho-glucono 1,5-lactone = 6-O-phosphono-D-glucono-1,5-lactone
Followed by: step 2

Step 2. Hydrolysis
Inputs: H2O + D-6-Phospho-glucono 1,5-lactone
Outputs: 6-Phospho-D-gluconic acid
Location: cell
Catalysed by: H6PD | PGLS
Followed by: step 3

Step 3. Oxidation/reduction
Inputs: NADP+ + 6-Phospho-D-gluconic acid
Outputs: NADPH + H2O + D-Ribulose 5-phosphate
Location: cell
Catalysed by: PGD

Step 4. Phosphorylation
Inputs: ATP + D-Fructose 6-phosphate
Outputs: D-Fructose 1,6-bisphosphate + ADP
Location: cell
Catalysed by: PFKM | PFKP | PFKL

Step 5. Dephosphorylation reaction
Inputs: H2O + D-Fructose 1,6-bisphosphate
Outputs: Orthophosphate + D-Fructose 6-phosphate
Location: cell
Catalysed by: FBP1 | FBP2

Step 6. Phosphorylation
Inputs: ATP + 2-Deoxy-D-ribose
Outputs: 2-Deoxy-D-ribose 5-phosphate + ADP
Location: cell
Catalysed by: RBKS

Step 7. Phosphorylation
Inputs: ATP + D-Ribose
Outputs: ADP + D-Ribose 5-phosphate
Location: cell
Catalysed by: RBKS
Where:
  D-Ribose = D-ribofuranose

Members (sub-pathways included) (21): ALDOA, ALDOB, ALDOC, FBP1, FBP2, G6PD, H6PD, PFKL, PFKM, PFKP, PGD, PGLS, PGM1, PRPS1L1, PRPS2, RBKS, RPIA, TALDO1, TKT, TKTL1, TKTL2
Rattus norvegicus genes: Prps1